A KEGG ortholog group

Reactions catalysed:
  alpha-Carotene + 2 Reduced ferredoxin + H+ + Oxygen <=> Zeinoxanthin + 2 Oxidized ferredoxin + H2O (R07530)
  beta-Carotene + 2 Reduced ferredoxin + H+ + Oxygen <=> beta-Cryptoxanthin + 2 Oxidized ferredoxin + H2O (R07558)
  beta-Cryptoxanthin + 2 Reduced ferredoxin + H+ + Oxygen <=> Zeaxanthin + 2 Oxidized ferredoxin + H2O (R07559)
  Echinenone + 2 Reduced ferredoxin + H+ + Oxygen <=> 3'-Hydroxyechinenone + 2 Oxidized ferredoxin + H2O (R07561)
  Echinenone + 2 Reduced ferredoxin + H+ + Oxygen <=> 3-Hydroxyechinenone + 2 Oxidized ferredoxin + H2O (R07562)
  Canthaxanthin + 2 Reduced ferredoxin + H+ + Oxygen <=> Phoenicoxanthin + 2 Oxidized ferredoxin + H2O (R07568)
  3'-Hydroxyechinenone + 2 Reduced ferredoxin + H+ + Oxygen <=> Adonixanthin + 2 Oxidized ferredoxin + H2O (R07569)
  3-Hydroxyechinenone + 2 Reduced ferredoxin + H+ + Oxygen <=> Adonixanthin + 2 Oxidized ferredoxin + H2O (R07570)
  Phoenicoxanthin + 2 Reduced ferredoxin + H+ + Oxygen <=> Astaxanthin + 2 Oxidized ferredoxin + H2O (R07572)
  alpha-Cryptoxanthin + 2 Reduced ferredoxin + H+ + Oxygen <=> Lutein + 2 Oxidized ferredoxin + H2O (R07851)
  beta-Carotene + 4 Reduced ferredoxin + 2 H+ + 2 Oxygen <=> Zeaxanthin + 4 Oxidized ferredoxin + 2 H2O (R09747)

Pathways:
  Carotenoid biosynthesis (map00906)
  Metabolic pathways (map01100)
  Biosynthesis of secondary metabolites (map01110)

Modules:
  Lutein biosynthesis, plants, lycopene => lutein (M01040)
  Astaxanthin biosynthesis, beta-carotene => astaxanthin (M01044)
  Zeaxanthin biosynthesis, lycopene => beta-carotene => zeaxanthin (M01045)

Functional classification:
  Enzymes > 1. Oxidoreductases > 1.14  Acting on paired donors, with incorporation or reduction of molecular oxygen > 1.14.15  With reduced iron-sulfur protein as one donor, and incorporation of one atom of oxygen into the other donor > 1.14.15.24  this ortholog

Name of this ortholog: beta-carotene 3-hydroxylase
KEGG ortholog K15746
Symbol: crtZ
EC: 1.14.15.24

Genes in model organisms:
  Arabidopsis thaliana (thale cress): BETA-OHASE_1, BETA-OHASE_2
  Oryza sativa japonica (Japanese rice): 4331460, 4336753, 4349224

Cross-references:
  GO: 0052611

References:
  Choi SK et al. Characterization of bacterial beta-carotene 3,3'-hydroxylases, CrtZ, and P450 in astaxanthin biosynthetic pathway and adonirubin production by gene combination in Escherichia coli. Appl Microbiol Biotechnol 72:1238-46 (2006) doi:10.1007/s00253-006-0426-2
  Sun Z et al. Cloning and functional analysis of the beta-carotene hydroxylase of Arabidopsis thaliana. J Biol Chem 271:24349-52 (1996) PMID:8798688
  Linden H. Carotenoid hydroxylase from Haematococcus pluvialis: cDNA sequence, regulation and functional complementation. Biochim Biophys Acta 1446:203-12 (1999) doi:10.1016/S0167-4781(99)00088-3
